PKDCC: pathway-derived functional interactions
Reactome functional interaction network. Organism: Homo sapiens.

- PKDCC is acted on by [expression control] FOXA1.